Diethylstilbestrol
Carassius auratus, Comparative Toxicogenomics Database, MeSH D004054

Diethylstilbestrol results in increased expression of protein:
- CCNB1 (PMID 14990787)

Diethylstilbestrol results in increased activity of protein:
- ESR1 (PMID 18980245)
